TSFM (Homo sapiens): relations recorded in Comparative Toxicogenomics Database
This database curates links between chemicals and genes. Its gene-to-gene pairs are inferred by rule, often only because both genes are linked to the same chemical, so the cited papers may not show a direct effect.

TSFM has its expression controlled by NOG [PMID 27188386].
TSFM has its state changed by ADIPOQ [PMID 19081562, 27156127]; AKR1C3 [PMID 19010312, 20036328, 27156127]; BMP15 [PMID 22366471, 27156127]; BMP2 [PMID 23313114, 27156127]; CGA [PMID 19501113, 20378682, 22451503, 27156127]; CGB3 [PMID 8263139, 18191855, 19368227, 20130263, 22429990, 22461451 and 2 more]; CGB5 [PMID 8263139, 18191855, 19368227, 20130263, 22429990, 22461451 and 2 more]; CGB8 [PMID 8263139, 18191855, 19368227, 20130263, 22429990, 22461451 and 2 more]; COMT [PMID 15288375, 27156127]; CYP19A1 [PMID 9435150, 16024248, 16030167, 16054388, 16569475, 21259292 and 4 more]; CYP1A1 [PMID 27156127, 31374317]; CYP2C19 [PMID 9714305, 27156127]; ESR1 [PMID 16061840, 27156127]; ESRRA [PMID 20351196, 27156127]; FGF8 [PMID 27156127]; FGF9 [PMID 22798350, 27156127]; FSHB [PMID 8263139, 17028438, 18535249, 19081562, 19501113, 22067323 and 12 more]; GDF9 [PMID 22366471, 27156127]; HSD17B1 [PMID 16054388, 18855374, 27156127]; HSD17B12 [PMID 16166196, 17280614, 17641292, 27156127]; HSD17B2 [PMID 16054388, 27156127]; HSD17B4 [PMID 16054388, 27156127]; HSD17B7 [PMID 16054388, 27156127]; IGF1 [PMID 17656051, 19081562, 21239528, 21315524, 22798350, 23152920 and 2 more]; IGF2 [PMID 24055520, 27156127].
TSFM has its state changed by LHB [PMID 8263139, 19394185, 23433069, 27156127]; NAMPT [PMID 23315983, 27156127]; PRL [PMID 2943108, 12650681, 27156127]; SULT1E1 [PMID 27156127]; TGFB1 [PMID 18635743, 27156127]; TNF [PMID 16030167, 27156127].
TSFM is affected by 17beta-estradiol [PMID 27156127]; 2,3,7,8-tetrachlorodibenzodioxine [PMID 21570461, 22574217]; CGP 52608 [PMID 28238834]; CH-223191 [PMID 28655636]; Copper [PMID 20971185]; FR900359 [PMID 37730182]; N(alpha)-methyl-L-tryptophan [PMID 31054353]; atrazine [PMID 22378314]; bisphenol F [PMID 34186270]; cadmium atom [PMID 35301059]; cadmium dichloride [PMID 24527689]; cannabidiol [PMID 27714895]; copper(II) sulfate [PMID 19549813]; dorsomorphin [PMID 27188386]; ethyl methanesulfonate [PMID 23649840]; formaldehyde [PMID 23649840]; ivermectin [PMID 32959892]; mercury dibromide [PMID 26272509, 27188386]; paracetamol [PMID 25704631, 29067470, 31059760, 33387578]; perfluorooctanoic acid [PMID 26879310]; phenylmercury acetate [PMID 26272509, 27188386]; quercetin [PMID 14750173, 15221776, 15309432]; ribonucleotide; sodium arsenite [PMID 28595984, 34032870]; valproic acid [PMID 23179753, 29154799, 29501571].
TSFM is in a complex with ESR1; RORA.